Compound: Lobeline
KEGG compound C07475
Also called: (-)-Lobeline

## Properties
Formula: C22H27NO2
Exact mass: 337.2042
Mol weight: 337.45

## Reactions
Lobelanine <=> Lobeline (R08424)

## Pathways
Tropane, piperidine and pyridine alkaloid biosynthesis (map00960)
Biosynthesis of alkaloids derived from ornithine, lysine and nicotinic acid (map01064)
Biosynthesis of secondary metabolites (map01110)

## Classification
Phytochemical compounds > Alkaloids > Alkaloids derived from lysine > Piperidine alkaloids
Secondary metabolites in pathway maps [br08011.html] > Biosynthetic pathways and modules of secondary metabolites

## Comment
Same as: D02364

## Cross-references
CAS: 90-69-7
PubChem: 9678
ChEBI: 48723
KNApSAcK: C00002053
PDB-CCD: L0B[PDBj]
J-GLOBAL: J9.320C
